Ethionamide (cpd04826) in ModelSEED biochemistry

formula C8H10N2S, charge 0, mass 166.0; SMILES CCc1cc(C(N)=S)ccn1; InChIKey AEOCXXJPGCBFJA-UHFFFAOYSA-N

Synonyms: 2-ethyl-4-thiopyridylamide; 2-ethylpyridine-4-carbothioamide; ETH; ETP; Ethinamide; Ethioniamide; Ethylisothiamide; Ethyonomide

KEGG C07665; MetaCyc CPD-19988; ChEBI 4885

Consumed in:
- 3 NADPH + 3 O2 + 3 H+ + Ethionamide => 3 H2O + 3 NADP + Sulfur dioxide + 2-ethyl-4-amidopyridine (rxn44691)
- NADPH + O2 + H+ + Ethionamide => H2O + NADP + 1-(2-ethylpyridin-4-yl)-1-(oxo-?4-sulfanylidene)methanamine (rxn45853)